iSFV_1184: Alternate Carbon source
Organism: Shigella flexneri 5 str. 8401
1 reaction and 1 gene.

1. Raffinose hydrolase (RAFHpp), EC 3.2.1.26
   H2O + Raffinose => D-Fructose + Melibiose  (periplasm)
   Genes: SFV_2422